Caption: Differential gene expressions in the photosynthetic pathway under (a) low temperature stress and (b) high temperature stress. The shades of the colours indicate the levels of differential expression, and each square represents a differentially expressed gene.
Paper: Physiological and transcriptome analyses reveal the response of Ammopiptanthus mongolicus to extreme seasonal temperatures in a cold plateau desert ecosystem. Zimeng Yang, et al. Sci Rep. 2022;12:10630. PMC9226188, F6
Pathway figure: Physiological and transcriptome analyses reveal the response of Ammopiptanthus mongolicus to extreme seasonal temperatures in a cold plateau desert ecosystem
